# DYSTONIA 18 (disorder)
Organism: Homo sapiens
Source: DisGeNet, disease

Members (2):
- PRRT2, SLC2A1